Reaction: 2 caldariellaquinone + 2 H2O = 2 caldariellaquinol + O2
Mass and charge balanced.
Compounds:
- caldariellaquinone (MNXM10865; chebi:73387), C39H66O2S2, charge 0, SMILES CSC1=C(CCC(C)CCCC(C)CCCC(C)CCCC(C)CCCC(C)CCCC(C)C)C(=O)C2=C(C=CS2)C1=O
- H2O (WATER; mnx:WATER), H2O, charge 0, SMILES [H]O[H]
- caldariellaquinol (MNXM146126; chebi:73388), C39H68O2S2, charge 0, SMILES CSC1=C(CCC(C)CCCC(C)CCCC(C)CCCC(C)CCCC(C)CCCC(C)C)C(O)=C2SC=CC2=C1O
- O2 (MNXM735438; chebi:15379), O2, charge 0, SMILES O=O

The same reaction in each source database:
- ModelSEED: O2 + 2 Caldariellaquinol = 2 H2O + 2 caldariellaquinone

Names: caldariellaquinol:O2 oxidoreductase (H+-transporting)
EC numbers: 1.10.3.13 (Transferred entry: 7.1.1.4)
Source identifiers: ModelSEED rxn40241
MetaNetX MNXR183408
